Cytosolic fumarate biosynthetic pathway in S
Reconstruction of cytosolic fumaric acid biosynthetic pathways in Saccharomyces cerevisiae. Guoqiang Xu, et al. Microb Cell Fact. 2012;11:24-24. PMC3340314, F1

The cytosolic fumarate biosynthetic pathway in S. cerevisiae. Abbreviations of enzymes: Pyc, pyruvate carboxylase; Mdh, malate dehydrogenase; Fum, fumarase; Pdc, pyruvate decarboxylase; Adh, alcohol dehydrogenase; Ald, acetaldehyde dehydrogenase; Acs, acetyl-CoA synthetase.

Automatic matches of the figure's words to Homo sapiens gene names (unchecked): AVP, ADH1A, ADH1B, ADH1C, ADH4, ADH5, ADH6, ADH7, ADHFE1, PLA2G15, ACSS2, ACCS, ABCD1, PDC, PNKD, MDH2
